Cyth3 (MGI:MGI:1335107)
GO-CAM causal activity model. Organism: Mus musculus.

Annotated activities:
- Cyth3 has guanyl-nucleotide exchange factor activity [author statement supported by traceable reference: PMID 10652516]
- Cyth3 acts causally upstream of or within positive regulation of cell adhesion [direct assay: PMID 10605025]
- Cyth3 acts causally upstream of or within establishment of epithelial cell polarity [mutant phenotype: PMID 20080746]
- Cyth3 has phosphatidylinositol-3,4,5-trisphosphate binding [direct assay: PMID 11001876]
- Cyth3 has protein binding; input Tamalin [physical interaction: PMID 10828067]
- Cyth3 has protein binding; input Frmd4b [physical interaction: PMID 11445584]
Other statements:
- Cyth3 (located in cytoplasm) [direct assay: PMID 11445584]
- Cyth3 (located in plasma membrane) [direct assay: PMID 10605025]
- Cyth3 (located in ruffle) [physical interaction: PMID 11445584]